CellML model, repository ModelEngineering/ExplorerSB: Modelling the Roles of Individual Current Systems in Ventricular Cells and in the SA Node

Publication: PMID 12877767

This model has been curated and unit checked by Alan Garny in collaboration with the model authors and it is known to run in COR to reproduce the published results. It also works in JSim as long as the stimulus protocol is altered.
Different types of ion channel, with their distinct gating and conductance properties, play a unique role in generating membrane excitation. Although the behaviours of single ion channels have been extensively studied experimentally, ionic current interactions make it difficult to deduce their individual roles in membrane excitability. In order to better understand the roles of the individual ion currents, Satoshi Matsuoka et al. have developed a mathematical model of membrane excitation for the ventricular cell.
The Matsuoka et al. mathematical model is a development of previously published cardiac cellular models. The group's general approach to modelling was based on the methods used in the Difrancesco-Noble, 1985 Model and the Luo-Rudy Ventricular Model II (dynamic), 1994. In addition, the compound Kyoto Model of Matsuoka et al. incorporates the Negroni and Lascano (1996) model of cardiac muscle contraction, allowing simulation of sarcomere shortening, and also, the gating model of Shirokov et al. is used for both the fast Na+ and L-type Ca2+ channels.
New experimental data are included, such as new kinetics of the inward rectifier K+ channel, the delayed rectifier K+ channel, and the sustained inward current (for more details on the reaction kinetics, see figure 3 below). Model simulations showed that ion conductance by the L-type Ca2+ channel (ICaL) dominates the membrane conductance during the action potential. Repolarisation occurs as the following currents are sequentially activated: IKs; IKr; and IK1. Agreement between model simulation results and experimental data was taken as supporting evidence for the validity of the model.
The complete original paper reference is cited below:
Role of Individual Ionic Current Systems in Ventricular Cells Hypothesized by a Model Study, Matsuoka S, Sarai N, Kuratomi S, Ono K, and Noma A, 2003, The Japanese Journal of Physiology, 53, 105-123. PubMed ID: 12877767

Component membrane
  values: Vm = -85.9575 millivolt, R = 8.3143 coulomb millivolt per kelvin millimole, T = 310 kelvin, F = 96.4867 coulomb per millimole, Cm = 132 picoF, stim_start = 50 millisecond, stim_end = 1e+06 millisecond, stim_period = 400 millisecond, stim_duration = 2 millisecond, stim_amplitude = -4000 picoA
  i_ext = {stim_amplitude if time >= stim_start and time <= stim_end and time - stim_start - floor((time - stim_start) / stim_period) * stim_period <= stim_duration; otherwise 0}
  d(Vm)/dtime = (-(i_tot + i_ext)) / Cm
  i_tot = i_Na + i_Ca_L + i_Ca_T + i_K1 + i_Kr + i_Ks + i_to + i_I + i_NaK + i_NaCa
  i_I = i_bNSC + i_Cab + i_Kpl + i_lCa + i_KATP
Component external_ion_concentrations
  values: Nao = 140 millimolar, Cao = 1.8 millimolar, Ko = 5.4 millimolar
Component internal_ion_concentrations
  values: Nai = 4.92576 millimolar, Ki = 143.184 millimolar, Vi = 8000 micrometre3, CMDN_max = 0.05 millimolar, K_mCMDN = 0.00238 millimolar, Ca_Total = 0.000401802 millimolar
  b1 = CMDN_max - Ca_Total + K_mCMDN
  c1 = K_mCMDN * Ca_Total
  Cai = (sqrt(b1^2 + 4 * c1) - b1) / 2
  d(Nai)/dtime = (-i_net_Na) / (F * Vi)
  d(Ki)/dtime = (-(i_net_K + i_ext)) / (F * Vi)
  d(Ca_Total)/dtime = (-(i_net_Ca - i_SR_U - i_RyR - i_SR_L)) / (2 * F * Vi) + dCaidt_NL
  i_net_Na = i_Na_Na + i_Ks_Na + i_to_Na + i_CaL_Na + i_bNSC_Na + i_lCa_Na + 3 * i_NaK + 3 * i_NaCa
  i_net_K = i_K1 + i_Kr + i_to_K + i_KATP + i_Ks_K + i_Na_K + i_CaL_K + i_bNSC_K + i_lCa_K + i_Kpl - 2 * i_NaK
  i_net_Ca = i_CaL_Ca + i_Ca_T + i_Cab - 2 * i_NaCa
Component constant_field_equations
  CF_Na = {-Nao if Vm = 0; otherwise F * Vm / (R * T) * (Nai - Nao * exp((-F) * Vm / (R * T))) / (1 - exp((-F) * Vm / (R * T)))}
  CF_Ca = {-Cao if Vm = 0; otherwise 2 * F * Vm / (R * T) * (Cai - Cao * exp((-2) * F * Vm / (R * T))) / (1 - exp((-2) * F * Vm / (R * T)))}
  CF_K = {Ki if Vm = 0; otherwise F * Vm / (R * T) * (Ki - Ko * exp((-F) * Vm / (R * T))) / (1 - exp((-F) * Vm / (R * T)))}
Component ATP_production
  values: ATPi = 4.6571 millimolar, ProducingRate_Max = 0.003 per millisecond, Adenosine_Total = 5 millimolar
  d(ATPi)/dtime = ProducingRate_Max * (Adenosine_Total - ATPi) + dATPdt_NL - i_NaK / (F * Vi) + i_SR_U / (4 * F * Vi)
Component sodium_current
  values: P_Na = 2860 picoA per millimolar
  i_Na = i_Na_Na + i_Na_K
  i_Na_Na = P_Na * CF_Na * p_AP_Na * y
  i_Na_K = 0.1 * P_Na * CF_K * p_AP_Na * y
Component sodium_current_voltage_dependent_gate
  values: p_AP_Na = 1.77965e-05, p_RP_Na = 0.355641, p_AI_Na = 0.40286, k_AI_AP = 8.75e-05 per millisecond
  d(p_RP_Na)/dtime = p_AP_Na * k_AP_RP + p_RI_Na * k_RI_RP - p_RP_Na * (k_RP_RI + k_RP_AP)
  d(p_AP_Na)/dtime = p_RP_Na * k_RP_AP + p_AI_Na * k_AI_AP - p_AP_Na * (k_AP_RP + k_AP_AI)
  d(p_AI_Na)/dtime = p_RI_Na * k_RI_AI + p_AP_Na * k_AP_AI - p_AI_Na * (k_AI_RI + k_AI_AP)
  p_RI_Na = 1 - p_RP_Na - p_AP_Na - p_AI_Na
  k_RP_AP = 1 / (0.1027 * exp((-Vm) / 8) + 0.25 * exp((-Vm) / 50))
  k_AP_RP = 1 / (26 * exp(Vm / 17) + 0.02 * exp(Vm / 800))
  k_AP_AI = 1 / (0.8 * exp((-Vm) / 400))
  k_AI_RI = 1 / (1300 * exp(Vm / 20) + 0.04 * exp(Vm / 800))
  k_RI_AI = 1 / (0.0001027 * exp((-Vm) / 8) + 5 * exp((-Vm) / 400))
  k_RP_RI = 0.01 / (1 + k_AI_AP * k_AP_RP * k_RI_AI / (k_AP_AI * k_RP_AP * k_AI_RI))
  k_RI_RP = 0.01 - k_RP_RI
Component sodium_current_ultra_slow_gate
  values: y = 0.586189
  alpha_y = 1 / (9e+09 * exp(Vm / 5) + 8000 * exp(Vm / 100))
  beta_y = 1 / (0.014 * exp((-Vm) / 5) + 4000 * exp((-Vm) / 100))
  d(y)/dtime = alpha_y * (1 - y) - beta_y * y
Component L_type_Ca_channel
  values: P_CaL = 8712 picoA per millimolar
  i_Ca_L = i_CaL_Na + i_CaL_Ca + i_CaL_K
  i_CaL_Ca = P_CaL * CF_Ca * p_open_CaL
  i_CaL_Na = 1.85e-05 * P_CaL * CF_Na * p_open_CaL
  i_CaL_K = 0.000365 * P_CaL * CF_K * p_open_CaL
  p_open_CaL = p_AP_CaL * (p_U + p_UCa) * y / (1 + (1.4 / ATPi)^3)
Component L_type_Ca_channel_voltage_dependent_gate
  values: p_AP_CaL = 1.5445e-06, p_RP_CaL = 0.996848, p_AI_CaL = 0.000877325, k_AP_AI = 0.004 per millisecond, k_AI_AP = 0.001 per millisecond
  d(p_RP_CaL)/dtime = p_AP_CaL * k_AP_RP + p_RI_CaL * k_RI_RP - p_RP_CaL * (k_RP_RI + k_RP_AP)
  d(p_AP_CaL)/dtime = p_RP_CaL * k_RP_AP + p_AI_CaL * k_AI_AP - p_AP_CaL * (k_AP_RP + k_AP_AI)
  d(p_AI_CaL)/dtime = p_RI_CaL * k_RI_AI + p_AP_CaL * k_AP_AI - p_AI_CaL * (k_AI_RI + k_AI_AP)
  p_RI_CaL = 1 - p_AP_CaL - p_RP_CaL - p_AI_CaL
  k_RP_AP = 1 / (0.27 * exp((-Vm) / 5.9) + 1.5 * exp((-Vm) / 65))
  k_AP_RP = 1 / (480 * exp(Vm / 7) + 2.2 * exp(Vm / 65))
  k_RI_AI = 1 / (0.0018 * exp((-Vm) / 7.4) + 2 * exp((-Vm) / 100))
  k_AI_RI = 1 / (2200000 * exp(Vm / 7.4) + 11 * exp(Vm / 100))
  k_RP_RI = 0.04 / (1 + k_AI_AP * k_AP_RP * k_RI_AI / (k_AP_AI * k_RP_AP * k_AI_RI))
  k_RI_RP = 0.04 - k_RP_RI
Component L_type_Ca_channel_Ca_dependent_gate
  values: p_U = 0.172465, p_UCa = 6.09825e-05, p_C = 0.425075, k_CCa_UCa = 0.0003 per millisecond, k_UCa_CCa = 0.35 per millisecond, k_C_U = 0.143 per millisecond, k_U_C = 0.35 per millisecond, k_U_UCa = 6.954 per millimolar millisecond, k_CCa_C = 0.0042 per millisecond, k_C_CCa = 6.954 per millimolar millisecond
  iCaL = 0.0676 * CF_Ca
  CaDiadic = iCaL * p_open_CaL
  Cacm = Cai - 0.3 * iCaL
  CaEffC = Cacm * p_AP_CaL
  CaEffU = CaEffC + Cai * (1 - p_AP_CaL)
  k_UUCa_Ca = k_U_UCa * CaEffU
  k_CCCa_Ca = k_C_CCa * CaEffC
  d(p_U)/dtime = p_C * k_C_U + p_UCa * k_UCa_U - p_U * (k_UUCa_Ca + k_U_C)
  d(p_UCa)/dtime = p_U * k_UUCa_Ca + p_CCa * k_CCa_UCa - p_UCa * (k_UCa_CCa + k_UCa_U)
  d(p_C)/dtime = p_CCa * k_CCa_C + p_U * k_U_C - p_C * (k_C_U + k_C_CCa * Cacm * p_AP_CaL)
  p_CCa = 1 - p_C - p_U - p_UCa
  k_UCa_U = k_CCa_C * k_C_U * k_U_UCa * k_UCa_CCa / (k_U_C * k_C_CCa * k_CCa_UCa)
Component L_type_Ca_channel_ultra_slow_gate
  values: y = 0.998527
  alpha_y = 1 / (250000 * exp(Vm / 9) + 58 * exp(Vm / 65))
  beta_y = 1 / (1800 * exp((-Vm) / 14) + 66 * exp((-Vm) / 65))
  d(y)/dtime = alpha_y * (1 - y) - beta_y * y
Component T_type_Ca_channel
  values: P_CaT = 612 picoA per millimolar
  i_Ca_T = P_CaT * CF_Ca * y1 * y2
Component T_type_Ca_channel_y1_gate
  values: y1 = 1.68827e-05
  alpha_y1 = 1 / (0.019 * exp((-Vm) / 5.6) + 0.82 * exp((-Vm) / 250))
  beta_y1 = 1 / (40 * exp(Vm / 6.3) + 1.5 * exp(Vm / 10000))
  d(y1)/dtime = alpha_y1 * (1 - y1) - beta_y1 * y1
Component T_type_Ca_channel_y2_gate
  values: y2 = 0.858535
  alpha_y2 = 1 / (62000 * exp(Vm / 10.1) + 30 * exp(Vm / 3000))
  beta_y2 = 1 / (0.0006 * exp((-Vm) / 6.7) + 1.2 * exp((-Vm) / 25))
  d(y2)/dtime = alpha_y2 * (1 - y2) - beta_y2 * y2
Component time_independent_potassium_current
  values: P_K1_0 = 1.146 nanoS per picoF
  i_K1 = g_K1 * (Vm - E_K) * (fO4 + fO3 + fO2) * y
  E_K = R * T / F * ln(Ko / Ki)
  g_K1 = P_K1_0 * Cm * (Ko / 5.4)^0.4
  fB = mu / (mu + lambda)
  fO = lambda / (mu + lambda)
  fO2 = 2 * fO^2 * fB^2
  fO3 = 8 / 3 * fO^3 * fB
  fO4 = fO^4
  mu = 0.75 * exp(0.035 * (Vm - E_K - 10)) / (1 + exp(0.015 * (Vm - E_K - 140)))
  lambda = 3 * exp((-0.048) * (Vm - E_K - 10)) * (1 + exp(0.064 * (Vm - E_K - 38))) / (1 + exp(0.03 * (Vm - E_K - 70)))
Component time_independent_potassium_current_y_gate
  values: y = 0.608057
  alpha_y = 1 / (8000 * exp((Vm - E_K - 97) / 8.5) + 7 * exp((Vm - E_K - 97) / 300))
  beta_y = fO^4 * 1 / (0.00014 * exp((-(Vm - E_K - 97)) / 9.1) + 0.2 * exp((-(Vm - E_K - 97)) / 500))
  d(y)/dtime = alpha_y * (1 - y) - beta_y * y
Component rapid_time_dependent_potassium_current
  values: P_Kr = 0.00864 nanoS per picoF
  i_Kr = g_Kr * (Vm - E_K) * (0.6 * y1 + 0.4 * y2) * y3
  g_Kr = P_Kr * Cm * (Ko / 5.4)^0.2
Component rapid_time_dependent_potassium_current_y1_gate
  values: y1 = 0.00183399
  alpha_y1 = 1 / (20 * exp((-Vm) / 11.5) + 5 * exp((-Vm) / 300))
  beta_y1 = 1 / (160 * exp(Vm / 28) + 200 * exp(Vm / 1000)) + 1 / (2500 * exp(Vm / 20))
  d(y1)/dtime = alpha_y1 * (1 - y1) - beta_y1 * y1
Component rapid_time_dependent_potassium_current_y2_gate
  values: y2 = 0.204431
  alpha_y2 = 1 / (200 * exp((-Vm) / 13) + 20 * exp((-Vm) / 300))
  beta_y2 = 1 / (1600 * exp(Vm / 28) + 2000 * exp(Vm / 1000)) + 1 / (10000 * exp(Vm / 20))
  d(y2)/dtime = alpha_y2 * (1 - y2) - beta_y2 * y2
Component rapid_time_dependent_potassium_current_y3_gate
  values: y3 = 0.967888
  alpha_y3 = 1 / (10 * exp(Vm / 17) + 2.5 * exp(Vm / 300))
  beta_y3 = 1 / (0.35 * exp((-Vm) / 17) + 2 * exp((-Vm) / 150))
  d(y3)/dtime = alpha_y3 * (1 - y3) - beta_y3 * y3
Component slow_time_dependent_potassium_current
  values: P_Ks_K = 5.04 picoA per millimolar, P_Ks_Na = 0.2016 picoA per millimolar
  i_Ks = i_Ks_Na + i_Ks_K
  i_Ks_K = P_Ks_K * CF_K * y1^2 * (0.9 * y2 + 0.1)
  i_Ks_Na = P_Ks_Na * CF_Na * y1^2 * (0.9 * y2 + 0.1)
Component slow_time_dependent_potassium_current_y1_gate
  values: y1 = 0.0973879
  alpha_y1 = 1 / (85 * exp((-Vm) / 10.5) + 370 * exp((-Vm) / 62))
  beta_y1 = 1 / (1450 * exp(Vm / 20) + 260 * exp(Vm / 100))
  d(y1)/dtime = alpha_y1 * (1 - y1) - beta_y1 * y1
Component slow_time_dependent_potassium_current_y2_gate
  values: y2 = 0.0974535, beta_y2 = 0.004444 per millisecond
  alpha_y2 = 3.7 * Cai
  d(y2)/dtime = alpha_y2 * (1 - y2) - beta_y2 * y2
Component transient_outward_current
  values: P_to_K = 0.033 picoA per millimolar, P_to_Na = 0.00297 picoA per millimolar
  i_to = i_to_Na + i_to_K
  i_to_K = P_to_K * CF_K * y1^3 * y2
  i_to_Na = P_to_Na * CF_Na * y1^3 * y2
Component transient_outward_current_y1_gate
  values: y1 = 0.000795688
  alpha_y1 = 1 / (11 * exp((-Vm) / 28) + 0.2 * exp((-Vm) / 400))
  beta_y1 = 1 / (4.4 * exp(Vm / 16) + 0.2 * exp(Vm / 500))
  d(y1)/dtime = alpha_y1 * (1 - y1) - beta_y1 * y1
Component transient_outward_current_y2_gate
  values: y2 = 0.999913
  alpha_y2 = 0.0038 * exp((-(Vm + 13.5)) / 11.3) / (1 + 0.051335 * exp((-(Vm + 13.5)) / 11.3))
  beta_y2 = 0.0038 * exp((Vm + 13.5) / 11.3) / (1 + 0.067083 * exp((Vm + 13.5) / 11.3))
  d(y2)/dtime = alpha_y2 * (1 - y2) - beta_y2 * y2
Component background_NSC_current
  values: P_bNSC = 0.385 picoA per millimolar
  i_bNSC = i_bNSC_K + i_bNSC_Na
  i_bNSC_K = 0.4 * P_bNSC * CF_K
  i_bNSC_Na = P_bNSC * CF_Na
Component background_Kpl_current
  i_Kpl = {P_Kpl * CF_K * 13.0077 if Vm = -3; otherwise P_Kpl * CF_K * (Vm + 3) / (1 - exp((-(Vm + 3)) / 13))}
  P_Kpl = 0.00011 * (Ko / 5.4)^0.16
Component background_lCa_current
  values: P_lCa = 0.11 picoA per millimolar
  i_lCa = i_lCa_K + i_lCa_Na
  i_lCa_K = P_lCa * CF_K * p_open
  i_lCa_Na = P_lCa * CF_Na * p_open
  p_open = 1 / (1 + (0.0012 / Cai)^3)
Component background_KATP_current
  values: P_KATP = 0.0236 nanoS per picoF, N = 2333 picoF
  i_KATP = gamma * (Vm - E_K) * p_open
  gamma = P_KATP * N * (Ko / 1)^0.24
  p_open = 0.8 / (1 + (ATPi / 0.1)^2)
Component background_Cab_current
  values: P_Cab = 0.04 picoA per millimolar
  i_Cab = P_Cab * CF_Ca
Component sodium_calcium_exchanger
  values: k3 = 1 per millisecond, k4 = 1 per millisecond, Km_Nai = 8.75 millimolar, Km_Nao = 87.5 millimolar, Km_Cai = 0.00138 millimolar, Km_Cao = 1.38 millimolar, P_NaCa = 6.81 picoA per picoF, Partition = 0.32
  i_NaCa = P_NaCa * Cm * 1 * (k1 * p_E1Na * y - k2 * p_E2Na * (1 - y))
  p_E1Na = 1 / (1 + (Km_Nai / Nai)^3 * (1 + Cai / Km_Cai))
  p_E2Na = 1 / (1 + (Km_Nao / Nao)^3 * (1 + Cao / Km_Cao))
  p_E1Ca = 1 / (1 + Km_Cai / Cai * (1 + (Nai / Km_Nai)^3))
  p_E2Ca = 1 / (1 + Km_Cao / Cao * (1 + (Nao / Km_Nao)^3))
  k1 = 1 * exp(Partition * F * Vm / (R * T))
  k2 = 1 * exp((Partition - 1) * F * Vm / (R * T))
Component sodium_calcium_exchanger_y_gate
  values: y = 0.989179
  alpha_y = k2 * p_E2Na + k4 * p_E2Ca
  beta_y = k1 * p_E1Na + k3 * p_E1Ca
  d(y)/dtime = alpha_y * (1 - y) - beta_y * y
Component sodium_potassium_pump
  values: k2 = 0.04 per millisecond, k3 = 0.01 per millisecond, k4 = 0.165 per millisecond, Km_Nai = 4.05 millimolar, Km_Nao = 69.8 millimolar, Km_Ki = 32.88 millimolar, Km_Ko = 0.258 millimolar, Km_ATP = 0.094 millimolar, P_NaK = 21 picoA per picoF
  i_NaK = P_NaK * Cm * 1 * (k1 * p_E1Na * y - k2 * p_E2Na * (1 - y))
  p_E1Na = 1 / (1 + (Km_Nai / Nai)^1.06 * (1 + (Ki / Km_Ki)^1.12))
  p_E2Na = 1 / (1 + (Km_Nao / Nao_Eff)^1.06 * (1 + (Ko / Km_Ko)^1.12))
  p_E1K = 1 / (1 + (Km_Ki / Ki)^1.12 * (1 + (Nai / Km_Nai)^1.06))
  p_E2K = 1 / (1 + (Km_Ko / Ko)^1.12 * (1 + (Nao_Eff / Km_Nao)^1.06))
  k1 = 0.37 / (1 + Km_ATP / ATPi)
  Nao_Eff = Nao * exp((-0.82) * F * Vm / (R * T))
Component sodium_potassium_pump_y_gate
  values: y = 0.591075
  alpha_y = k2 * p_E2Na + k4 * p_E2K
  beta_y = k1 * p_E1Na + k3 * p_E1K
  d(y)/dtime = alpha_y * (1 - y) - beta_y * y
Component SR_calcium_pump
  values: k1 = 0.01 per millisecond, k3 = 1 per millisecond, k4 = 0.01 per millisecond, Km_CaSR = 0.08 millimolar, Km_CaCyto = 0.0008 millimolar, Km_ATP = 0.1 millimolar, i_max = 162500 picoA
  i_SR_U = i_max * 1 * (k1 * p_E1Ca * y - k2 * p_E2Ca * (1 - y))
  p_E1Ca = 1 / (1 + Km_CaSR / Caup)
  p_E2Ca = 1 / (1 + Km_CaCyto / Cai)
  p_E1 = 1 - p_E1Ca
  p_E2 = 1 - p_E2Ca
  k2 = 1 / (1 + Km_ATP / ATPi)
Component SR_calcium_pump_y_gate
  values: y = 0.461084
  alpha_y = k2 * p_E2Ca + k4 * p_E2
  beta_y = k1 * p_E1Ca + k3 * p_E1
  d(y)/dtime = alpha_y * (1 - y) - beta_y * y
Component RyR_channel
  values: P_RyR = 62000 picoA per millimolar, k4 = 0.000849 per millisecond, p_open_RyR = 0.000343144, p_close_RyR = 0.191352, Diadid_Factor = -150 per picoA millisecond
  i_RyR = P_RyR * (Carel - Cai) * p_open_RyR
  d(p_open_RyR)/dtime = p_close_RyR * k1 - p_open_RyR * k2
  d(p_close_RyR)/dtime = k3 * (1 - (p_open_RyR + p_close_RyR)) - (k1 + k4) * p_close_RyR
  k1 = 280000 * (Cai / 1)^2 + Diadid_Factor * CaDiadic
  k2 = 0.08 / (1 + 0.36 / Carel)
  k3 = 0.000377 * (Carel / 1)^2
Component SR_T_current
  values: P_SR_T = 386 picoA per millimolar
  i_SR_T = P_SR_T * (Caup - Carel)
Component SR_L_current
  values: P_SR_L = 459 picoA per millimolar
  i_SR_L = P_SR_L * (Caup - Cai)
Component Ca_concentrations_in_SR
  values: Ca_Total = 9.45574 millimolar, Caup = 2.61171 millimolar, V_rel = 160 micrometre3, V_up = 400 micrometre3, CSQN_max = 10 millimolar, K_mCSQN = 0.8 millimolar
  b1 = CSQN_max - Ca_Total + K_mCSQN
  c1 = K_mCSQN * Ca_Total
  Carel = (sqrt(b1^2 + 4 * c1) - b1) / 2
  d(Ca_Total)/dtime = (i_SR_T - i_RyR) / (2 * F * V_rel)
  d(Caup)/dtime = (-i_SR_U - i_SR_T - i_SR_L) / (2 * F * V_up)
Component NL_model
  values: pCa = 0.024909, pCaCB = 0.00199015, pCB = 0.000429418, T_t = 0.07 millimolar, Y_1 = 39 per millimolar millisecond, Y_2 = 0.0039 per millisecond, Y_3 = 0.03 per millisecond, Y_4 = 0.12 per millisecond, Y_d = 0.027 millisecond per micrometre2, Z_1 = 0.03 per millisecond, Z_2 = 0.0039 per millisecond, Z_3 = 1560 per millimolar millisecond, L_a = 1.17 micrometre, L = 0.96238 micrometre, X = 0.957375 micrometre, KForceEC = 140000 mN per mm2 micrometre5, ZeroForceEL = 0.97 micrometre, KForceLinearEc = 200 mN per mm2 micrometre, ForceFactor = 1.8e+06 mN per mm2 micrometre millimolar, B = 1.2 per millisecond, h_c = 0.005 micrometre
  h = L - X
  p = 1 - pCa - pCaCB - pCB
  Q_b = Y_1 * Cai * p - Z_1 * pCa
  EffFraction = exp((-20) * (L - L_a)^2)
  Q_a = Y_2 * pCa * EffFraction - Z_2 * pCaCB
  Q_r = Y_3 * pCaCB - Z_3 * pCB * Cai
  Q_d = Y_4 * pCB
  Q_d1 = Y_d * d(X)/dtime^2 * pCB
  Q_d2 = Y_d * d(X)/dtime^2 * pCaCB
  d(pCa)/dtime = Q_b - Q_a
  d(pCaCB)/dtime = Q_a - Q_r - Q_d2
  d(pCB)/dtime = Q_r - Q_d - Q_d1
  dCaidt = T_t * (Q_d2 + Q_r - Q_b)
  dATPdt = (-0.4) * pCaCB * T_t
  CBBound = T_t * (pCaCB + pCB)
  NewCBF = ForceFactor * CBBound
  ForceEcomp = KForceEC * (ZeroForceEL - L)^5 + KForceLinearEc * (ZeroForceEL - L)
  ForceCB = NewCBF * h
  ForceExt = -ForceEcomp + ForceCB
  d(X)/dtime = B * (h - h_c)